Possible Homo sapiens genes, matched automatically to the figure's text: ERBB4, BACE1, NRG3

Caption: A proposed model for nicotine-induced synaptic plasticity in the OFC. Nicotine activates Ca2+-permeable nAChRs, and Ca2+-sensitive ryanodine receptors (RyR). Increased intracellular Ca2+ enhances the proteolytic activity of BACE1, which directly cleaves NRG3. NRG3 binds to ErbB4 and increases GABA release. Nicotine also increases GABA uptake, presumably via an ErbB4-independent pathway. Increased vesicular GABA coupled with ErbB4-facilitated GABA release decreases excitability of post-synaptic pyramidal neurons and promotes LTD.
Paper: Neuregulin 3 Signaling Mediates Nicotine-Dependent Synaptic Plasticity in the Orbitofrontal Cortex and Cognition. Luyi Zhou, et al. Neuropsychopharmacology. 2018 May;43(6):1343-1354. PMC5916355, F5
Pathway figure: Proposed model for nicotine-induced synaptic plasticity in the OFC
